Curated chemical-gene interactions, Comparative Toxicogenomics Database
Organism: Rattus norvegicus

The compound results in increased expression of mRNA:
- Casp3, Gsta1, Tnf (PMID 35403826)

The compound results in decreased activity of protein:
- Cat, Sod1 (PMID 35403826)

The compound results in increased activity of protein:
- Tnf (PMID 11306444)

Interactions in context:
- sesamol inhibits the reaction [the compound results in increased expression of CASP3 mRNA] (PMID 35403826)
- sesamol inhibits the reaction [the compound results in decreased activity of CAT protein] (PMID 35403826)
- sesamol inhibits the reaction [the compound results in increased expression of GSTA1 mRNA] (PMID 35403826)
- sesamol inhibits the reaction [the compound results in decreased activity of SOD1 protein] (PMID 35403826)
- sesamol inhibits the reaction [the compound results in increased expression of TNF mRNA] (PMID 35403826)

Effects on cell and tissue processes:
- the compound results in decreased ATP biosynthetic process, in Heart, Cell Line (PMID 26437923)
- the compound results in increased cell death, in Heart, Cell Line (PMID 26437923)
- the compound results in decreased cell population proliferation, in Heart, Cell Line (PMID 26437923)
- the compound results in increased positive regulation of necrotic cell death, in Liver (PMID 35403826)
- sesamol inhibits the reaction [the compound results in increased positive regulation of necrotic cell death], in Liver (PMID 35403826)

Compound: Aluminum Oxide (MeSH D000537)
